KMT2E: pathway-derived functional interactions
Reactome functional interaction network. Organism: Homo sapiens.

KMT2E is acted on by [expression control] JUN, SMARCA4, SMARCB1, TAF1, TCF12, YY1.